Complex: ACF chromatin remodeling complex
Organism: Mus musculus
Complex Portal accession: CPX-444
Also called: WCRF180:WCRF135 complex; ACF1:SMARCA5 complex; ACF1:WCRF135 complex; ACF1:SNF2H complex; BAZ1A:SNF2H complex; BAZ1A:WCRF135 complex; WCRF180:SMARCA5 complex; WCRF180:SNF2H complex; WCRF complex
Assembly: Heterotetramer

An ATP-dependent chromatin remodeling complex, that regulates the even spacing of nucleosomes along the chromatin thus promoting chromatin assembly and the repression of transcription. The Baz1a subunit can enhance and direct the process provided by the ATPase subunit,Smarca5, probably through targeting pericentromeric heterochromatin in late S phase. Moves end-positioned nucleosomes to a predominantly central position. The ATPase activity of the complex is regulated by the length of flanking DNA. Also involved in facilitating the DNA replication process.

Properties: MW ~ 600-700kDa

Gene Ontology: nucleosome array spacer activity (GO:0140750); DNA-dependent ATPase activity (GO:0008094); pericentric heterochromatin (GO:0005721); nucleus (GO:0005634); ACF complex (GO:0016590); positive regulation of DNA replication (GO:0045740)

Components:
1. Baz1a (Bromodomain adjacent to zinc finger domain protein 1A, UniProt O88379), 2 copies
2. Smarca5 (SWI/SNF-related matrix-associated actin-dependent regulator of chromatin subfamily A member 5, UniProt Q91ZW3), 2 copies

EC: 3.6.4
Evidence: biological system reconstruction evidence based on orthology evidence used in manual assertion (ECO:0005544)